Organism: Homo sapiens
Source: scConnect, family

Members (5):
- GFRA1, GFRA2, GFRA3, GFRA4, GFRAL

Category: GDNF receptor family